5,10-Methenyl-tetrahydro-folic acid + H2O = 10-Formyl-tetrahydro-folic acid ( Folate metabolism )
Source: INOH, through Pathway Commons. Organism: Homo sapiens.
Genes (3): MTHFD1, MTHFD1L, MTHFD2
Small molecules (2): (6R)-5,10-methenyltetrahydrofolic acid; 10-formyltetrahydrofolic acid
Pathway Commons derived these pairs by rule from the database's reactions. Any PMIDs belong to those reactions, and may not test the pair. Where INOH names a whole class, such as kinases, every member is listed, tested or not.

Binary relations derived from the pathway's reactions:
- Each of 10-formyltetrahydrofolic acid, (6R)-5,10-methenyltetrahydrofolic acid is consumed under control of MTHFD1, MTHFD1L, MTHFD2.
- 10-formyltetrahydrofolic acid is used to produce (6R)-5,10-methenyltetrahydrofolic acid.
- (6R)-5,10-methenyltetrahydrofolic acid is used to produce 10-formyltetrahydrofolic acid.
- Each of MTHFD1, MTHFD1L, MTHFD2 controls production of (6R)-5,10-methenyltetrahydrofolic acid, 10-formyltetrahydrofolic acid.